Heme-Oxygenase-1 Induced Protection Against Hypoxia/Reoxygenation is Dependent on Biliverdin Reductase and its Interaction with PI3K/Akt Pathway
Heme-Oxygenase-1 Induced Protection Against Hypoxia/Reoxygenation is Dependent on Biliverdin Reductase and its Interaction with PI3K/Akt Pathway. Alok S. Pachori, et al. J Mol Cell Cardiol. ;43(5):580-592. PMC2699998, Figure 8

Increased basal HO-1 may confer cytoprotection against I/R injury by increasing Akt activity directly via phosphorylation of p85 and/or Akt by BVR and/or HO-1 itself. In addition the increased bilirubin production by BVR buffers intracellular ROS production, leading to decreased dephosphorylation of Akt. The enhanced Akt activity preserves metabolic stability and mitochondrial membrane potential, resulting in inhibition of the intrinsic apoptotic pathway mediated by cytochrome c and caspase-9. The end result is enhanced cell survival in the presence of cellular stress such as triggered by hypoxia and reoxygenation.

Text mining of the figure suggests these Homo sapiens genes: PIK3R6, PIK3R3, PIK3R4, HMOX1, BAX, PIK3CG, SART3, AKT3, AKT1, PIK3R5, BAK1, BAD, AKT2, PIK3CD, PIK3CA, PIK3CB
